MNXR173720: xylitol:NAD+ oxidoreductase

Reaction: NADH (MNXM10) + H(+) (MNXM1) + beta-D-xylose (MNXM5071) = xylitol (MNXM737068) + NAD(+) (MNXM8)
Mass and charge balanced.
EC numbers: 1.1.1.307 (D-xylose reductase [NAD(P)H])

The same reaction in each source database:
- ModelSEED rxn16321 (xylitol:NAD+ oxidoreductase; D-xylose reductase; NAD(P)H-dependent xylose reductase; R09477; XylR; XyrA; dsXR; dual specific xylose reductase; monospecific xylose reductase; msXR; xylitol:NAD(P)+ oxidoreductase; xylose reductase): NAD + Xylitol = NADH + H+ + beta-D-Xylose
